A drug

## Properties
- Component: Norgestimate, Ethinylestradiol

## Efficacy
- Anti-acne, Contraceptive

## Diseases
- Acne vulgaris

## Interactions
- Drug interaction

This drug is Norgestimate and ethinyl estradiol.
KEGG drug D10590
Also called: Mononessa (TN); Trinessa (TN)

## Products
- ESTARYLLA (Bryant Ranch Prepack), ESTARYLLA (Proficient Rx LP), ESTARYLLA (Xiromed), FEMYNOR (Amneal Pharmaceuticals NY LLC), MILI (Aurobindo Pharma Limited), MONO-LINYAH (A-S Medication Solutions), MONO-LINYAH (Northstar Rx LLC), NORGESTIMATE AND ETHINYL ESTRADIOL (A-S Medication Solutions), NORGESTIMATE AND ETHINYL ESTRADIOL (A-S Medication Solutions), NORGESTIMATE AND ETHINYL ESTRADIOL (AvKARE), NORGESTIMATE AND ETHINYL ESTRADIOL (AvKARE), NORGESTIMATE AND ETHINYL ESTRADIOL (AvKARE), NORGESTIMATE AND ETHINYL ESTRADIOL (Glenmark Pharmaceuticals), NORGESTIMATE AND ETHINYL ESTRADIOL (Lupin Pharmaceuticals), NORGESTIMATE AND ETHINYL ESTRADIOL (Lupin Pharmaceuticals), NORGESTIMATE AND ETHINYL ESTRADIOL (Naari Pte Limited), NORGESTIMATE AND ETHINYL ESTRADIOL (Naari Pte Limited), NORGESTIMATE AND ETHINYL ESTRADIOL (PD-Rx Pharmaceuticals), NORGESTIMATE AND ETHINYL ESTRADIOL (PD-Rx Pharmaceuticals), NORGESTIMATE AND ETHINYL ESTRADIOL (Proficient Rx LP), NORGESTIMATE AND ETHINYL ESTRADIOL (Proficient Rx LP), NYMYO (Mayne Pharma), SPRINTEC (Preferred Pharmaceuticals), SPRINTEC (Proficient Rx LP), SPRINTEC (RedPharm Drug), SPRINTEC (Teva Pharmaceuticals USA), TRI FEMYNOR (Amneal Pharmaceuticals NY LLC), TRI-ESTARYLLA (Bryant Ranch Prepack), TRI-ESTARYLLA (Xiromed), TRI-LINYAH (Northstar Rx LLC), TRI-LO- ESTARYLLA (Bryant Ranch Prepack), TRI-LO- ESTARYLLA (Xiromed), TRI-LO-MARZIA (A-S Medication Solutions), TRI-LO-MARZIA (Lupin Pharmaceuticals), TRI-LO-MARZIA (Proficient Rx LP), TRI-LO-MILI (Aurobindo Pharma Limited), TRI-LO-MILI (Proficient Rx LP), TRI-LO-SPRINTEC (Proficient Rx LP), TRI-LO-SPRINTEC (Teva Pharmaceuticals USA), TRI-MILI (Aurobindo Pharma Limited), TRI-NYMYO (Mayne Pharma), TRI-SPRINTEC (Preferred Pharmaceuticals), TRI-SPRINTEC (Proficient Rx LP), TRI-SPRINTEC (REMEDYREPACK), TRI-SPRINTEC (Teva Pharmaceuticals USA), TRI-VYLIBRA (Afaxys Pharma), TRI-VYLIBRA LO (Afaxys Pharma), VYLIBRA (Afaxys Pharma)

## Classification
- Anatomical Therapeutic Chemical (ATC) classification > G GENITO URINARY SYSTEM AND SEX HORMONES > G03 SEX HORMONES AND MODULATORS OF THE GENITAL SYSTEM > G03A HORMONAL CONTRACEPTIVES FOR SYSTEMIC USE > G03AA Progestogens and estrogens, fixed combinations > G03AA11 Norgestimate and ethinylestradiol
- Anatomical Therapeutic Chemical (ATC) classification > G GENITO URINARY SYSTEM AND SEX HORMONES > G03 SEX HORMONES AND MODULATORS OF THE GENITAL SYSTEM > G03A HORMONAL CONTRACEPTIVES FOR SYSTEMIC USE > G03AB Progestogens and estrogens, sequential preparations > G03AB09 Norgestimate and ethinylestradiol
- USP drug classification > Contraceptives > Oral Contraceptives Combinations > Ethinyl Estradiol/ Norgestimate
- USP drug classification > Hormonal Agents, Stimulant/Replacement/Modifying (Sex Hormones/Modifiers) > Hormonal Agents, Stimulant/Replacement/Modifying (Sex Hormones/Modifiers), Other > Estradiol/ Norgestimate

## Comment
- Combination of estrogen and progestin
- ATC code: G03AA11 G03AB09
- Product: D10590<US>

## Cross-references
- PubChem: 254741552
